Iron-sulfur cluster biosynthesis in Shigella dysenteriae serotype 1 (strain Sd197)

Class: Cofactor biosynthesis

Member: Cysteine desulfuration protein SufE, gene sufE (SDY_1910), UniProt Q32F89
  Location: Cytoplasm
  Function: Participates in cysteine desulfuration mediated by SufS. Cysteine desulfuration mobilizes sulfur from L-cysteine to yield L-alanine and constitutes an essential step in sulfur metabolism for biosynthesis of a variety of sulfur-containing biomolecules. Functions as a sulfur acceptor for SufS, by mediating the direct transfer of the sulfur atom from the S-sulfanylcysteine of SufS, an intermediate product of cysteine desulfuration process.
  Evidence for the pathway: by sequence model
